iB21_1397: genome-scale metabolic model of Escherichia coli BL21(DE3)
A model in the BiGG Models knowledgebase.

The model has 2741 reactions, 1943 metabolites and 1336 genes. Metabolites by compartment: cytosol 1083, periplasm 475, extracellular space 385.

Subsystems (reactions, genes):
- Extracellular exchange: 384, 0
- Transport, Inner Membrane: 329, 247
- Transport, Outer Membrane Porin: 271, 7
- Glycerophospholipid Metabolism: 246, 24
- Cofactor and Prosthetic Group Biosynthesis: 226, 178
- Alternate Carbon Metabolism: 192, 168
- Nucleotide Salvage Pathway: 140, 77
- Cell Envelope Biosynthesis: 133, 51
- Inorganic Ion Transport and Metabolism: 116, 78
- Lipopolysaccharide Biosynthesis / Recycling: 56, 43
- Membrane Lipid Metabolism: 52, 15
- Oxidative Phosphorylation: 50, 95
- Transport, Outer Membrane: 47, 25
- Arginine and Proline Metabolism: 41, 41
- Murein Recycling: 38, 29
- Unassigned: 27, 34
- Purine and Pyrimidine Biosynthesis: 26, 22
- Tyrosine, Tryptophan, and Phenylalanine Metabolism: 23, 24
- tRNA Charging: 22, 24
- Glycolysis/Gluconeogenesis: 22, 33
- Threonine and Lysine Metabolism: 19, 19
- Transport Outer Membrane Porin: 18, 4
- Valine, Leucine, and Isoleucine Metabolism: 16, 15
- Murein Biosynthesis: 15, 10
- Transport: 15, 14
- Cysteine Metabolism: 14, 25
- Citric Acid Cycle: 14, 21
- Methionine Metabolism: 14, 13
- Glycine and Serine Metabolism: 14, 14
- Nitrogen Metabolism: 13, 16
- Pyruvate Metabolism: 11, 29
- Pentose Phosphate Pathway: 11, 13
- Alanine and Aspartate Metabolism: 10, 13
- Histidine Metabolism: 10, 9
- Methylglyoxal Metabolism: 9, 8
- Folate Metabolism: 9, 10
- 4 hydroxyphenylacetate catabolism: 9, 8
- Aromatic Acid Breakdown: 8, 10
- Lipopolysaccharide Biosynthesis,  Recycling: 8, 4
- Anaplerotic Reactions: 8, 10
- Intracellular demand: 7, 0
- Glutamate Metabolism: 6, 10
- Transport Inner Membrane: 6, 3
- Exchange: 5, 5
- Transport; Inner Membrane: 5, 1
- Biomass and maintenance functions: 4, 2
- Glyoxylate Metabolism: 4, 4
- Alternate Carbon source: 3, 5
- Lysine Metabolism: 3, 3
- Lipopolysaccharide Biosynthesis Recycling: 2, 6
- penicillin breakdown: 2, 4
- Alternate Carbon metabolism: 1, 2
- Transport Outer Membrane: 1, 5
- Translation: 1, 1
- Histidine metabolism: 1, 0
- Tyrosine metabolism: 1, 1
- Tryptophan metabolism: 1, 1
- Benzoate degradation: 1, 1
- purine metabolism: 1, 1

Biomass reaction E. coli biomass objective function (iJO1366) - WT - with 53.95 GAM estimate: 0.000223 10-Formyltetrahydrofolate [cytosol] + 0.000223 2-Demethylmenaquinol 8 [cytosol] + 2.5e-05 [2Fe-2S] iron-sulfur cluster [cytosol] + 0.000248 [4Fe-4S] iron-sulfur cluster [cytosol] + 0.000223 5-Methyltetrahydrofolate [cytosol] + 0.000279 Acetyl-CoA [cytosol] + 0.000223 Adenosylcobalamin [cytosol] + 0.499149 L-Alanine [cytosol] + 0.000223 S-Adenosyl-L-methionine [cytosol] + 0.28742 L-Arginine [cytosol] + 0.234232 L-Asparagine [cytosol] + 0.234232 L-Aspartate [cytosol] + 54.12 ATP [cytosol] + 0.000116 Bis-molybdopterin guanine dinucleotide [cytosol] + 2e-06 Biotin [cytosol] + 0.004952 Calcium [cytosol] + 0.000223 Chorismate [cytosol] + 0.004952 Chloride [cytosol] + 0.002944 Cardiolipin (tetrahexadecanoyl, n-C16:0) [periplasm] + 0.00229 Cardiolipin (tetrahexadec-9-enoyl, n-C16:1) [periplasm] + 0.00118 Cardiolipin (tetraoctadec-11-enoyl, n-C18:1) [periplasm] + 0.000168 Coenzyme A [cytosol] + 2.4e-05 Co2+ [cytosol] + 0.008151 Core oligosaccharide lipid A [extracellular space] + 0.129799 CTP [cytosol] + 0.000674 Copper [cytosol] + 0.088988 L-Cysteine [cytosol] + 0.024805 DATP [cytosol] + 0.025612 DCTP [cytosol] + 0.025612 DGTP [cytosol] + 0.024805 DTTP [cytosol] + 0.000223 Enterochelin [cytosol] + 0.000223 Flavin adenine dinucleotide oxidized [cytosol] + 0.006388 Fe2+ [cytosol] + 0.007428 Iron (Fe3+) [cytosol] + 0.255712 L-Glutamine [cytosol] + 0.255712 L-Glutamate [cytosol] + 0.595297 Glycine [cytosol] + 0.154187 Glycogen [cytosol] + 0.000223 Reduced glutathione [cytosol] + 0.209121 GTP [cytosol] + 48.7529 H2O [cytosol] + 0.000223 Heme O [cytosol] + 0.092056 L-Histidine [cytosol] + 0.282306 L-Isoleucine [cytosol] + 0.18569 Potassium [cytosol] + 0.437778 L-Leucine [cytosol] + 3e-06 Lipoate (protein bound) [cytosol] + 0.333448 L-Lysine [cytosol] + 3.1e-05 Malonyl CoA [cytosol] + 0.149336 L-Methionine [cytosol] + 0.008253 Magnesium [cytosol] + 0.000223 5,10-Methylenetetrahydrofolate [cytosol] + 0.000658 Manganese [cytosol] + 7e-06 Molybdate [cytosol] + 7e-06 Molybdopterin cytosine dinucleotide [cytosol] + 7e-06 Molybdopterin guanine dinucleotide [cytosol] + 0.000223 Menaquinol 8 [cytosol] + 0.001345 Two linked disacharide tripeptide murein units (uncrosslinked, middle of chain) [periplasm] + 0.000605 Two disacharide linked murein units, tripeptide crosslinked tetrapeptide (A2pm->D-ala) (middle of chain) [periplasm] + 0.005381 Two linked disacharide tetrapeptide murein units (uncrosslinked, middle of chain) [periplasm] + 0.005448 Two disacharide linked murein units, tetrapeptide corsslinked tetrapeptide (A2pm->D-ala) (middle of chain) [periplasm] + 0.000673 Three disacharide linked murein units (tetrapeptide crosslinked tetrapeptide (A2pm->D-ala) & tetrapeptide corsslinked tetrapeptide (A2pm->D-ala)) (middle of chain) [periplasm] + 0.001787 Nicotinamide adenine dinucleotide [cytosol] + 4.5e-05 Nicotinamide adenine dinucleotide - reduced [cytosol] + 0.000112 Nicotinamide adenine dinucleotide phosphate [cytosol] + 0.000335 Nicotinamide adenine dinucleotide phosphate - reduced [cytosol] + 0.012379 Ammonium [cytosol] + 0.000307 Nickel [cytosol] + 0.012366 Phosphatidylethanolamine (dihexadecanoyl, n-C16:0) [cytosol] + 0.031798 Phosphatidylethanolamine (dihexadecanoyl, n-C16:0) [periplasm] + 0.009618 Phosphatidylethanolamine (dihexadec-9enoyl, n-C16:1) [cytosol] + 0.024732 Phosphatidylethanolamine (dihexadec-9enoyl, n-C16:1) [periplasm] + 0.004957 Phosphatidylethanolamine (dioctadec-11-enoyl, n-C18:1) [cytosol] + 0.012747 Phosphatidylethanolamine (dioctadec-11-enoyl, n-C18:1) [periplasm] + 0.005707 Phosphatidylglycerol (dihexadecanoyl, n-C16:0) [cytosol] + 0.004892 Phosphatidylglycerol (dihexadecanoyl, n-C16:0) [periplasm] + 0.004439 Phosphatidylglycerol (dihexadec-9-enoyl, n-C16:1) [cytosol] + 0.003805 Phosphatidylglycerol (dihexadec-9-enoyl, n-C16:1) [periplasm] + 0.002288 Phosphatidylglycerol (dioctadec-11-enoyl, n-C18:1) [cytosol] + 0.001961 Phosphatidylglycerol (dioctadec-11-enoyl, n-C18:1) [periplasm] + 0.180021 L-Phenylalanine [cytosol] + 0.000223 Protoheme [cytosol] + 0.214798 L-Proline [cytosol] + 0.03327 Putrescine [cytosol] + 0.000223 Pyridoxal 5'-phosphate [cytosol] + 0.000223 Ubiquinol-8 [cytosol] + 0.000223 Riboflavin [cytosol] + 0.209684 L-Serine [cytosol] + 0.000223 Siroheme [cytosol] + 0.004126 Sulfate [cytosol] + 0.006744 Spermidine [cytosol] + 9.8e-05 Succinyl-CoA [cytosol] + 0.000223 5,6,7,8-Tetrahydrofolate [cytosol] + 0.000223 Thiamine diphosphate [cytosol] + 0.246506 L-Threonine [cytosol] + 0.055234 L-Tryptophan [cytosol] + 0.133993 L-Tyrosine [cytosol] + 5.5e-05 Undecaprenyl diphosphate [cytosol] + 0.140101 UTP [cytosol] + 0.411184 L-Valine [cytosol] + 0.000324 Zinc [cytosol] => 53.95 ADP [cytosol] + 53.95 H+ [cytosol] + 53.9459 Phosphate [cytosol] + 0.749831 Diphosphate [cytosol]

Biomass reaction E. coli biomass objective function (iJO1366) - core - with 53.95 GAM estimate: 0.000223 10-Formyltetrahydrofolate [cytosol] + 2.6e-05 [2Fe-2S] iron-sulfur cluster [cytosol] + 0.000223 2-Octaprenyl-6-hydroxyphenol [cytosol] + 0.00026 [4Fe-4S] iron-sulfur cluster [cytosol] + 0.513689 L-Alanine [cytosol] + 0.000223 S-Adenosyl-L-methionine [cytosol] + 0.295792 L-Arginine [cytosol] + 0.241055 L-Asparagine [cytosol] + 0.241055 L-Aspartate [cytosol] + 54.1248 ATP [cytosol] + 0.000122 Bis-molybdopterin guanine dinucleotide [cytosol] + 2e-06 Biotin [cytosol] + 0.005205 Calcium [cytosol] + 0.005205 Chloride [cytosol] + 0.000576 Coenzyme A [cytosol] + 2.5e-05 Co2+ [cytosol] + 0.133508 CTP [cytosol] + 0.000709 Copper [cytosol] + 0.09158 L-Cysteine [cytosol] + 0.026166 DATP [cytosol] + 0.027017 DCTP [cytosol] + 0.027017 DGTP [cytosol] + 0.026166 DTTP [cytosol] + 0.000223 Flavin adenine dinucleotide oxidized [cytosol] + 0.006715 Fe2+ [cytosol] + 0.007808 Iron (Fe3+) [cytosol] + 0.26316 L-Glutamine [cytosol] + 0.26316 L-Glutamate [cytosol] + 0.612638 Glycine [cytosol] + 0.215096 GTP [cytosol] + 48.6015 H2O [cytosol] + 0.094738 L-Histidine [cytosol] + 0.290529 L-Isoleucine [cytosol] + 0.195193 Potassium [cytosol] + 0.019456 KDO(2)-lipid IV(A) [extracellular space] + 0.450531 L-Leucine [cytosol] + 0.343161 L-Lysine [cytosol] + 0.153686 L-Methionine [cytosol] + 0.008675 Magnesium [cytosol] + 0.000223 5,10-Methylenetetrahydrofolate [cytosol] + 0.000691 Manganese [cytosol] + 7e-06 Molybdate [cytosol] + 0.013894 Two disacharide linked murein units, pentapeptide crosslinked tetrapeptide (A2pm->D-ala) (middle of chain) [periplasm] + 0.001831 Nicotinamide adenine dinucleotide [cytosol] + 0.000447 Nicotinamide adenine dinucleotide phosphate [cytosol] + 0.013013 Ammonium [cytosol] + 0.000323 Nickel [cytosol] + 0.017868 Phosphatidylethanolamine (dihexadecanoyl, n-C16:0) [cytosol] + 0.045946 Phosphatidylethanolamine (dihexadecanoyl, n-C16:0) [periplasm] + 0.054154 Phosphatidylethanolamine (dihexadec-9enoyl, n-C16:1) [cytosol] + 0.02106 Phosphatidylethanolamine (dihexadec-9enoyl, n-C16:1) [periplasm] + 0.185265 L-Phenylalanine [cytosol] + 0.000223 Protoheme [cytosol] + 0.221055 L-Proline [cytosol] + 0.000223 Pyridoxal 5'-phosphate [cytosol] + 0.000223 Riboflavin [cytosol] + 0.215792 L-Serine [cytosol] + 0.000223 Siroheme [cytosol] + 0.004338 Sulfate [cytosol] + 0.000223 5,6,7,8-Tetrahydrofolate [cytosol] + 0.000223 Thiamine diphosphate [cytosol] + 0.253687 L-Threonine [cytosol] + 0.056843 L-Tryptophan [cytosol] + 0.137896 L-Tyrosine [cytosol] + 5.5e-05 Undecaprenyl diphosphate [cytosol] + 0.144104 UTP [cytosol] + 0.423162 L-Valine [cytosol] + 0.000341 Zinc [cytosol] => 53.95 ADP [cytosol] + 53.95 H+ [cytosol] + 53.9457 Phosphate [cytosol] + 0.773903 Diphosphate [cytosol]